Target: FFA3 receptor
Class: G protein-coupled receptor
Family: Free fatty acid receptors
Genes: human FFAR3; mouse Ffar3; rat Ffar3

Ligands:
1. Endogenous: butyric acid (agonist, full agonist; pEC50 3.8-4.9; human; PMID 12496283, 12711604, 14722361, 21220428)
2. Endogenous: propanoic acid (agonist, full agonist; pEC50 3.9-5.7; human; PMID 12496283, 12711604, 14722361, 21220428)
3. (S)-4-CMTB (agonist; pKi 6.4; unknown; PMID 18818303)
4. 1-methylcyclopropanecarboxylic acid (agonist, full agonist; pEC50 3.9; human; PMID 21220428)
5. acetic acid (agonist, full agonist; pEC50 2.8-3.9; human; PMID 12496283, 12711604, 14722361, 21220428)
6. isobutyric acid (agonist, full agonist; pEC50 4.3-4.8; human; PMID 12496283, 14722361)
7. pentanoic acid (agonist, full agonist; pEC50 3.8-5.4; human; PMID 12496283, 14722361)
8. FHQC (allosteric modulator, agonist; pEC50 5.7; human; PMID 24870406)